Tolbutamide
KEGG compound C07148

[Properties]
Formula: C12H18N2O3S
Exact mass: 270.1038
Mol weight: 270.35

[Comment]
Same as: D00380

[Cross-references]
CAS: 64-77-7
PubChem: 9357
ChEBI: 27999
NIKKAJI: J1.406K
